3-phosphoshikimate 1-carboxyvinyltransferase (gene AROA, UniProt Q1J633, HMDBP12898); also called 5-enolpyruvylshikimate-3-phosphate synthase, EPSP synthase, EPSPS

Organism: Streptococcus pyogenes MGAS10750
EC: 2.5.1.19
Specific function: Catalyzes the transfer of the enolpyruvyl moiety of phosphoenolpyruvate (PEP) to the 5-hydroxyl of shikimate-3-phosphate (S3P) to produce enolpyruvyl shikimate-3-phosphate and inorganic phosphate.
Domains: EPSP_synthase (PF00275)

Associated metabolites:
D-Erythrose; Shikimate-3-phosphate

Pathways:
Biosynthesis of amino acids (map01230); Biosynthesis of secondary metabolites (map01110); chorismate biosynthesis; Phenylalanine, tyrosine and tryptophan biosynthesis (map00400)

Gene Ontology:
Biological process: cellular amino acid biosynthetic process; aromatic amino acid family biosynthetic process; chorismate biosynthetic process
Cellular component: cytoplasm
Molecular function: 3-phosphoshikimate 1-carboxyvinyltransferase activity

References:
PMID 16636287